Reaction: ATP + L-Glutamate + 10-Formyltetrahydrofolate <-> ADP + Phosphate + 10-Formyltetrahydrofolyl L-glutamate (SABIO-RK)